1-O-Hexadecyl-2-(9Z-octadecenoyl)-sn-glycero-3-phosphocholine
KEGG compound C13894

## Properties
  Formula: C42H85NO7P
  Exact mass: 746.6064
  Mol weight: 747.1006

## Classification
  Lipids > GP  Glycerophospholipids > GP01 Glycerophosphocholines > GP0102 1-alkyl,2-acylglycerophosphocholines

## Cross-references
  PubChem: 854139
  ChEBI: 34112
  LIPIDMAPS: LMGP01020003
  3DMET: B05674
  NIKKAJI: J2.787.085F
